# homocysteine desulfhydrase
EC 4.4.1.2
Class: Lyases > Carbon-sulfur lyases > Carbon-sulfur lyases (only sub-subclass identified to date)
Systematic name: L-homocysteine hydrogen-sulfide-lyase (deaminating; 2-oxobutanoate-forming)
Also called: homocysteine desulfurase; L-homocysteine hydrogen-sulfide-lyase (deaminating)

[Reaction]
- L-homocysteine + H2O = hydrogen sulfide + NH3 + 2-oxobutanoate (overall reaction)
- (1a) L-homocysteine = hydrogen sulfide + 2-aminobut-2-enoate
- (1b) 2-aminobut-2-enoate = 2-iminobutanoate (spontaneous)
- (1c) 2-iminobutanoate + H2O = 2-oxobutanoate + NH3 (spontaneous)

[Reactions in KEGG]
- L-Homocysteine + H2O <=> Hydrogen sulfide + Ammonia + 2-Oxobutanoate (R01283)
- L-Homocysteine <=> Hydrogen sulfide + 2-Aminobut-2-enoate (R08633)

[Substrates]
- L-homocysteine; H2O; 2-aminobut-2-enoate; 2-iminobutanoate

[Products]
- hydrogen sulfide; NH3; 2-oxobutanoate; 2-aminobut-2-enoate; 2-iminobutanoate

[Pathways]
- Sulfur metabolism (map00920)
- Metabolic pathways (map01100)

[Comment]
- A pyridoxal-phosphate protein. The enzyme cleaves a carbon-sulfur bond, releasing hydrogen sulfide and an unstable enamine product that tautomerizes to an imine form, which undergoes a hydrolytic deamination to form 2-oxobutanoate and ammonia. The latter reaction, which can occur spontaneously, can also be catalysed by EC 3.5.99.10, 2-iminobutanoate/2-iminopropanoate deaminase

[Orthologs]
- cystathionine gamma-lyase / homocysteine desulfhydrase (mccB, K17217)

[History]
- EC 4.4.1.2 created 1961

[References]
- KALLIO RE. Function of pyridoxal phosphate in desulfhydrase systems of Proteus morganii. J Biol Chem 192:371-7 (1951) PMID:14917685
